Complex: DNA-directed RNA polymerase II complex
Organism: Saccharomyces cerevisiae S288C
Complex Portal accession: CPX-2662
Also called: Pol II; RNA polymerase 2 complex; RNApII complex; RNAPII complex
Assembly: Heterododecamer

Catalyzes the transcription of RNA from a DNA template by acting as a nucleotidyl transferase that polymerizes ribonucleotides at the 3' end of an RNA transcript. Synthesizes precursors of mRNAs, and most snRNA and microRNAs. During a transcription cycle, Pol II, general transcription factors and the mediator complex (CPX-3226) assemble as the preinitiation complex (PIC) at the promoter. 11-15 base pairs of DNA surrounding the transcription start site are melted and the single-stranded DNA template strand of the promoter is positioned deeply within the central active site cleft of Pol II to form the open complex. After synthesis of about 30 bases of RNA, Pol II releases its contacts with the core promoter and the rest of the transcription machinery (promoter clearance) and enters the stage of transcription elongation in which it moves on the template as the transcript elongates. Pol II appears to oscillate between inactive and active conformations at each step of nucleotide addition.

Properties: Pol II is composed of mobile elements that move relative to each other. The core element with the central large cleft comprises RPB3, RBP10, RPB11, RPB12 and regions of RPB1 and RPB2 forming the active center. The clamp element (portions of RPB1, RPB2 and RPB3) is connected to the core through a set of flexible switches and moves to open and close the cleft. The cleft is surrounded by jaws: an upper jaw formed by portions of RBP1, RPB2 and RPB9, and a lower jaw. The jaws are thought to grab the incoming DNA template. The fork loop 1 (RPB2) interacts with the RNA-DNA hybrid, possibly stabilizing it.

Gene Ontology: DNA-directed RNA polymerase activity (GO:0003899); single-stranded RNA binding (GO:0003727); transcription initiation from RNA polymerase II promoter (GO:0006367); transcription elongation from RNA polymerase II promoter (GO:0006368); DNA-directed RNA polymerase II, core complex (GO:0005665); RNA polymerase II regulatory region sequence-specific DNA binding (GO:0000977); nucleus (GO:0005634)

Components:
1. magnesium(2+) (CHEBI:18420), 2 copies
2. zinc(2+) (CHEBI:29105), 8 copies
3. RPO21 (DNA-directed RNA polymerase II subunit RPB1, UniProt P04050), 1 copy
4. RPB2 (DNA-directed RNA polymerase II subunit RPB2, UniProt P08518), 1 copy
5. RPB3 (DNA-directed RNA polymerase II subunit RPB3, UniProt P16370), 1 copy
6. RPB4 (DNA-directed RNA polymerase II subunit RPB4, UniProt P20433), 1 copy
7. RPB5 (DNA-directed RNA polymerases I, II, and III subunit RPABC1, UniProt P20434), 1 copy
8. RPO26 (DNA-directed RNA polymerases I, II, and III subunit RPABC2, UniProt P20435), 1 copy
9. RPB8 (DNA-directed RNA polymerases I, II, and III subunit RPABC3, UniProt P20436), 1 copy
10. RPB10 (DNA-directed RNA polymerases I, II, and III subunit RPABC5, UniProt P22139), 1 copy
11. RPB9 (DNA-directed RNA polymerase II subunit RPB9, UniProt P27999), 1 copy
12. RPB7 (DNA-directed RNA polymerase II subunit RPB7, UniProt P34087), 1 copy
13. RPB11 (DNA-directed RNA polymerase II subunit RPB11, UniProt P38902), 1 copy
14. RPC10 (DNA-directed RNA polymerases I, II, and III subunit RPABC4, UniProt P40422), 1 copy

EC: 2.7.7.6
Rhea reactions: RHEA:21248
PDB structures: 2B8K, 2B63, 3S16, 3S17, 3s1m, 3S1N, 3S1Q, 3S1R, 1I6H, 1k83, 1r9s, 1r9t, 1sfo, 1twa, 1TWC, 1TWF, 1twg, 2YU9, 4X67, 4X6A, 4Y52, 4Y7N, 5C4J, 3rzd, 3rzo, 3S14, 3S15, 3S2D, 3S2H, 1twh, 2E2H, 2NVQ, 2NVT, 2nvy, 2NVX, 2nvz, 3gtg, 3gtj, 3gtk, 3gtl, 3gto, 3gtp, 3M3Y, 3m4o, 1i50, 1i3q, 1Y14
Evidence: physical interaction evidence used in manual assertion (ECO:0000353)